Summary of the signalling pathways known to control the switch between dauer and growth in C
Expanding the view on the evolution of the nematode dauer signalling pathways: refinement through gene gain and pathway co-option. Aude Gilabert, et al. BMC Genomics. 2016;17:476. PMC4924289, F1

Summary of the signalling pathways known to control the switch between dauer and growth in C. elegans. Genes in a grey box are those whose function promotes the formation of the dauer stage. The function of the other genes leads to reproductive development. The red asterisk marks genes that are conserved in at least Clades III, IV and V

Candidate Caenorhabditis elegans genes, from OCR of the figure and alias matching: daf-37, daf-38, gpa-2, gpa-3, ins-1, ins-18, daf-7, ins-4, ins-6, daf-28, bra-1, ist-1, pdp-1, daf-18, daf-14, daf-8, aap-1, age-1, pptr-1, egl-4, akt-1, akt-2, pdk-1, scd-1, scd-2, ftt-2, par-5, daf-16, daf-5, daf-3, rle-1, ncr-1, ncr-2, daf-9, daf-36, dhs-16, daf-12, srg-36, daf-1, daf-4, srg-37, daf-11, tax-4, tax-2, daf-2
Candidate Homo sapiens genes, from OCR of the figure and alias matching: INS, IST1, PDP1, IGF1, AKT1, AKT2, PDK1, NCR1, NCR2
